MNXR182459: 4,4-dimethyl-5alpha-cholesta-8-en-3-beta-ol 4-monooxygenase

Reaction: 3 NAD(P) (MNXM137) + 4alpha-carboxy-4beta-methyl-5alpha-cholest-8-en-3beta-ol (MNXM726067) + 4 H2O (WATER) = 3 NAD(P)H (MNXM162231) + 4,4-dimethyl-5alpha-cholest-8-en-3beta-ol (MNXM5534) + 3 O2 (MNXM735438)
Not balanced or not checked.
Compounds:
- NAD(P) (MNXM137; metacycM:NAD-P-OR-NOP), C21H25N7O14P2*, charge -1, SMILES [*]O[C@@H]1[C@H](O)[C@@H](COP(=O)([O-])OP(=O)([O-])OC[C@H]2O[C@@H]([N+]3=CC=CC(C(N)=O)=C3)[C@H](O)[C@@H]2O)O[C@H]1N1C=NC2=C(N)N=CN=C21
- 4alpha-carboxy-4beta-methyl-5alpha-cholest-8-en-3beta-ol (MNXM726067; chebi:87047), C29H47O3, charge -1, SMILES CC(C)CCC[C@@H](C)[C@H]1CC[C@H]2C3=C(CC[C@]12C)[C@@]1(C)CC[C@H](O)[C@@](C)(C(=O)[O-])[C@@H]1CC3
- H2O (WATER; mnx:WATER), H2O, charge 0, SMILES [H]O[H]
- NAD(P)H (MNXM162231; metacycM:NADH-P-OR-NOP), C21H26N7O14P2*, charge -2, SMILES [*]O[C@@H]1[C@H](O)[C@@H](COP(=O)([O-])OP(=O)([O-])OC[C@H]2O[C@@H](N3C=CCC(C(N)=O)=C3)[C@H](O)[C@@H]2O)O[C@H]1N1C=NC2=C1N=CN=C2N
- 4,4-dimethyl-5alpha-cholest-8-en-3beta-ol (MNXM5534; chebi:87044), C29H50O, charge 0, SMILES CC(C)CCC[C@@H](C)[C@H]1CC[C@H]2C3=C(CC[C@]12C)[C@@]1(C)CC[C@H](O)C(C)(C)[C@@H]1CC3
- O2 (MNXM735438; chebi:15379), O2, charge 0, SMILES O=O
EC numbers: 1.14.13.72 (Transferred entry: 1.14.18.9)

The same reaction in each source database:
- ModelSEED rxn37754 (4,4-dimethyl-5alpha-cholesta-8-en-3-beta-ol 4-monooxygenase; RXN-13711.c): 3 O2 + 2 H+ + 4,4-Dimethyl-5alpha-cholesta-8-en-3beta-ol + 3 NADH-P-OR-NOP = 4 H2O + 4alpha-carboxy-4beta-methyl-5alpha-cholesta-8-en-3beta-ol + 3 NAD-P-OR-NOP
